Lip4, Lipase 4 (Drosophila melanogaster)

Lipid-related gene in the LIPID MAPS Proteome Database (LMP009014). Gene ID 34450. UniProt Q9VKT9, M9MRM3, M9PCU5.

Synonyms: CG6113; dlip4; dLip4; Dmel\CG6113
Map Location: 31F5-31F5
Similarity: Belongs to the AB hydrolase superfamily. Lipase family.
GO function: hydrolase activity, acting on ester bonds (IEA)
GO process: lipid catabolic process (IEA)
Domains: Alpha/Beta hydrolase fold; Alpha/beta hydrolase fold-1; Lipase, eukaryotic; Partial AB-hydrolase lipase domain